JTE 607
Rattus norvegicus, Comparative Toxicogenomics Database, MeSH C468268

Interactions in context:
- JTE 607 inhibits the reaction [Hydrochloric Acid results in increased expression of ALB protein] (PMID 15044056)
- JTE 607 inhibits the reaction [Hydrochloric Acid results in increased expression of CXCL1 protein] (PMID 15044056)
- JTE 607 inhibits the reaction [Hydrochloric Acid results in increased expression of IL6 mRNA] (PMID 15044056)
- JTE 607 inhibits the reaction [Hydrochloric Acid results in increased expression of IL6 protein] (PMID 15044056)
- JTE 607 inhibits the reaction [Hydrochloric Acid results in increased expression of TNF mRNA] (PMID 15044056)
- JTE 607 inhibits the reaction [Hydrochloric Acid results in increased expression of TNF protein] (PMID 15044056)
